Fmr1 binds N6-methyladenosine (m6A)-containing mRNAs and promotes their nuclear export (Mouse)
Organism: Mus musculus
Type: Gene Ontology causal activity model

Steps, upstream to downstream:
1. mRNA binding, enabled by Mettl14 [PMID 27281194]
   occurs in: nucleus [PMID 24394384]
   part of: mRNA modification [PMID 31340148]
   directly positively regulates (+) step 2 (Mettl3 mRNA m(6)A methyltransferase activity)
2. mRNA m(6)A methyltransferase activity, enabled by Mettl3 [PMID 24394384]
   occurs in: nucleus [PMID 28914256]
   part of: mRNA modification [PMID 24394384]
   directly positively regulates (+) step 3 (Fmr1 N6-methyladenosine-containing RNA reader activity)
3. N6-methyladenosine-containing RNA reader activity, enabled by Fmr1 [PMID 31340148]
   occurs in: nucleus [PMID 12700164]
   part of: mRNA export from nucleus [PMID 31340148]
   directly positively regulates (+) step 4 (Xpo1 nuclear export signal receptor activity)
4. nuclear export signal receptor activity, enabled by Xpo1 [PMID 31340148]
   part of: mRNA export from nucleus [PMID 31340148]

Gene products: Fmr1, Mettl14, Mettl3, Xpo1